Furazolidone
organism not stated, Comparative Toxicogenomics Database, MeSH D005664

Interactions in context:
- [Hypoxanthine co-treated with XDH protein] results in increased reduction of Furazolidone (PMID 19017535)
